Phosphoinositide-interacting Protein (PIRT)
Organism: Homo sapiens
Source: TCDB, family

Members (2):
1. PIRT, TMEM100